# Talosalate (USAN/INN)
KEGG drug D05998

[Properties]
- Formula: C17H12O6
- Exact mass: 312.0634
- Mol weight: 312.27

[Efficacy]
- Analgesic, Anti-inflammatory

[Class]
- Anti-inflammatory
- DG01504  Nonsteroidal anti-inflammatory drug (NSAID)
- DG01909  Anti-inflammatory drug, salicylic acid derivatives

[Classification]
- Drug groups > Anti-inflammatory > DG01504  Nonsteroidal anti-inflammatory drug (NSAID) > DG01909  Anti-inflammatory drug, salicylic acid derivatives

[Cross-references]
- CAS: 66898-60-0
- PubChem: 47207656
- LigandBox: D05998
- NIKKAJI: J19.137J
